Globotriaosylceramide (cpd21577) in ModelSEED biochemistry

Synonyms: CD77; Gb3Cer; Pk antigen

KEGG G00093

Formed in:
- H2O + Globoside <=> N-Acetyl-D-chondrosamine + Globotriaosylceramide (rxn31484)
- UDP-galactose + LacCer <=> UDP + Globotriaosylceramide (rxn39558)
Consumed in:
- H2O + Globotriaosylceramide <=> alpha-D-Galactose + LacCer (rxn31483)
- H2O + Globotriaosylceramide <=> Galactose + LacCer (rxn39559)
- UDP-N-acetyl-D-galactosamine + Globotriaosylceramide <=> UDP + Globoside (rxn39560)